Glycine biosynthesis in Marinomonas sp. (strain MWYL1)

Class: Amino-acid biosynthesis

Sub-pathway: glycine from L-serine
Step 1 of 1: Serine hydroxymethyltransferase, gene glyA (Mmwyl1_2283), UniProt A6VXM6, EC 2.1.2.1
  (6R)-5,10-methylene-5,6,7,8-tetrahydrofolate + glycine + H2O = (6S)-5,6,7,8-tetrahydrofolate + L-serine [RHEA:15481]
  Cofactors: pyridoxal 5'-phosphate
  Location: Cytoplasm
  Function: Catalyzes the reversible interconversion of serine and glycine with tetrahydrofolate (THF) serving as the one-carbon carrier. This reaction serves as the major source of one-carbon groups required for the biosynthesis of purines, thymidylate, methionine, and other important biomolecules. Also exhibits THF-independent aldolase activity toward beta-hydroxyamino acids, producing glycine and aldehydes, via a retro-aldol mechanism.
  Evidence for the pathway: by sequence model
